(2E)-15-methylhexadecenoyl-CoA (cpd40309) in ModelSEED biochemistry

formula C38H62N7O17P3S, charge -4; SMILES CC(C)CCCCCCCCCCC/C=C/C(=O)SCCNC(=O)CCNC(=O)[C@H](O)C(C)(C)COP(=O)([O-])OP(=O)([O-])OC[C@H]1O[C@@H](n2cnc3c(N)ncnc32)[C@H](O)[C@@H]1OP(=O)([O-])[O-]; InChIKey VBRJJZPJXKSQLS-ISKWTRNVSA-J

Synonyms: (E)-15-methylhexadec-2-enoyl-CoA(4-); (E)-15-methylhexadec-2-enoyl-coenzyme A(4-); (E)-isoheptadec-2-enoyl-coenzyme A(4-); 3'-phosphonatoadenosine 5'-{3-[(3R)-3-hydroxy-2,2-dimethyl-4-({3-[(2-{[(2E)-15-methylhexadec-2-enoyl]sulfanyl}ethyl)amino]-3-oxopropyl}amino)-4-oxobutyl] diphosphate}

ChEBI 71462

Formed in:
- 3-hydroxyisoheptadecanoyl-CoA <=> H2O + (2E)-15-methylhexadecenoyl-CoA (rxn50379)
Consumed in:
- NADPH + H+ + (2E)-15-methylhexadecenoyl-CoA => NADP + isoheptadecanoyl-coA (rxn50381)